E3 ubiquitin ligase: Rnf183 (ring finger protein 183)
Species: Mus musculus
Database: UbiBrowser, known E3 ligase substrates
Description: E3 family: RING

Substrates (1):
- Tnfrsf10b (tumor necrosis factor receptor superfamily, member 10b): RNF183 mediated K63-linked ubiquitination and lysosomal degradation of DR5; PMID 31889078
